Pathway figure: Cells express exosomes comprising lipids however lipids impact on cancer cells according to cell phenotype
Paper: Exosomal lipids impact on tumoral cell behavior. Dominique Lombardo, et al. Cell Cycle. 2015;14(4):461-462. PMC4614816, F1
Automatic matches of the figure's words to Homo sapiens gene names (unchecked): NOTCH1, CXCR4, PTEN

Caption: Cells express exosomes comprising lipids however lipids impact on cancer cells according to cell phenotype. On cancer stem-like cells, lipids activate the NF-kB pathway to promote SDF-1α expression/secretion and the activation of the CXCR4-SDF-1α survival axis. On differentiated cancer cells, exosomes inhibit the NOTCH survival pathway to promote apoptosis. Therefore exosomal lipids participate in tumor growth and resistance to drugs.
